Organism: Homo sapiens
Source: UniProt tissue, tissue

Members (3):
- PTK7, SYMPK, TPT1

Category: Erythroleukemia cells